Organism: Homo sapiens

Transport:
L-Alanine: Muscle, Myocyte, Cytoplasm => Blood Vessel; transporter in Muscle, Myocyte, Cell Membrane
Amino acid: Extracellular Space => Cytoplasm; transporter in Cell Membrane
L-Alanine: Extracellular Space => Cytoplasm; transporter in Cell Membrane

Function:
Transporter for alanine, serine, cysteine, and threonine. Exhibits sodium dependence

Enzyme or complex: Neutral amino acid transporter A (SLC1A4, UniProt P43007)